L-arginine degradation via ADI pathway in Bacillus cytotoxicus (strain DSM 22905 / CIP 110041 / 391-98 / NVH 391-98)

Class: Amino-acid degradation

Sub-pathway: carbamoyl phosphate from L-arginine
Step 1 of 2: Arginine deiminase, gene arcA (Bcer98_0348), UniProt A7GKP8, EC 3.5.3.6
  L-arginine + H2O = L-citrulline + NH4(+) [RHEA:19597]
  Location: Cytoplasm
  Evidence for the pathway: by sequence model
